Pathway figure: Footprint of Kynurenine Pathway in Neurodegeneration: Janus-Faced Role in Parkinson’s Disorder and Therapeutic Implications
Paper: The Footprint of Kynurenine Pathway in Neurodegeneration: Janus-Faced Role in Parkinson’s Disorder and Therapeutic Implications. Tapan Behl, et al. Int J Mol Sci. 2021 Jul;22(13):6737. PMC8268239, F5
Text mining of the figure suggests these Homo sapiens genes: AIMP2, IL6, GBA1, DDC
Text mining of the figure suggests these Mus musculus genes: Pd, Aimp2, Il6, Il1, Gba1, Ddc, da

Caption: A mechanistic approach of potential targets for the treatment of Parkinson’s disorder (PD). The production of reactive oxygen species (ROS) is initiated by genetic mutations, aging, chemicals, etc., via mitochondrial dysfunction, which intervenes with ubiquitin proteasome system (UPS) and α-synuclein, resulting in the production of Lewy bodies. These further interfere with activation of microglial cells resulting in neuroinflammation and cell death. Calcium influx stimulates mitochondrial dysfunction, which further stimulates protein Abelson (c-Abl), further stimulating Parkin, followed by UPS dysfunction, PGC1, F16BP, and AIMP2. Mitochondrial dysfunction is also stimulated by glucocerebrosidase-1 (GBA-1), which elevated ER stress and aids in formation of neuromelanin pigments, resulting in neurodegeneration and cell death. Kynurenine is transformed to quinolic acid, stimulating tetrahydrobiopterin (BH4) and ROS, where the former blocks dopamine (DA) synthesis by hindering the enzymes, tyrosine hydroxylase (TH), and phenylalanine hydroxylase (PHA). Cocaine–amphetamine regulated transcript (CART) provides neuroprotection by protecting DA neuron. Chaperone binds to α-synuclein and blocks activation of microglia, production of Lewy bodies and UPS dysfunction, ameliorating production of proinflammatory cytokines, preventing cell death. Legend: PD—Parkinson’s disease, ROS—reactive oxygen species, UPS—ubiquitin proteasome system, c-Abl—protein Abelson, GBA-1—glucocerebrosidase, BH4—tetrahydrobiopterin, TH—tyrosine hydroxylase, PHA—phenylalanine hydroxylase, CART—cocaine–amphetamine regulated transcript, DA—dopamine, MPTP—1-methyl-4-phenyl-1,2,3,6-tetrahydropyridine, OS—oxidative stress, Ca2+—calcium ions, PGC-1—peroxisome proliferator-activated receptor-gamma coactivator 1, AIMP2—aminoacyl t-RNA synthetase-interacting multi-functional protein 2, TNF-α—tumor necrosis factor, IL—interleukins, ER—endoplasmic reticulum, Fe3+—ferric ions, DDC—dopa decarboxylase, ↑ increased expression.
